Enzyme: mucorpepsin
EC 3.4.23.23
Class: Hydrolases > Acting on peptide bonds (peptidases) > Aspartic endopeptidases
Also called: Mucor rennin; Mucor aspartic proteinase; Mucor acid proteinase; Mucor acid protease; Mucor miehei aspartic proteinase; Mucor miehei aspartic protease; Mucor pusillus emporase; Fromase 100; Mucor pusillus rennin; Fromase 46TL; Mucor miehei rennin

## Reaction
Hydrolysis of proteins, favouring hydrophobic residues at P1 and P1'. Clots milk. Does not accept Lys at P1, and hence does not activate trypsinogen

## Comment
Isolated from the zygomycete fungi Mucor pusillus and M. miehei. The two species variants show 83% sequence identity and are immunologically crossreactive. In peptidase family A1 (pepsin A family). Formerly included in EC 3.4.23.6

## Orthologs
mucorpepsin (K01386)

## History
EC 3.4.23.23 created 1992 (EC 3.4.23.6 created 1992 (EC 3.4.23.6 created 1961 as EC 3.4.4.17, transferred 1972 to EC 3.4.23.6, modified 1981 [EC 3.4.23.7, EC 3.4.23.8, EC 3.4.23.9, EC 3.4.23.10, EC 3.4.99.1, EC 3.4.99.15 and EC 3.4.99.25 all created 1972 and incorporated 1978], part incorporated 1992)

## References
Arima K et al. Milk-clotting enzyme from Mucor pusillus var. lindt. Methods Enzymol 19:446-459 (1970)
Ottesen M and Rickert W. The acid protease of Mucor miehei. Methods Enzymol 19:459-460 (1970)
Sternberg M. Bond specificity, active site and milk clotting mechanism of the Mucor miehei protease. Biochim Biophys Acta 285:383-92 (1972) PMID:4573298
Oka T et al. On the specificity of a rennin-like enzyme from Mucor pusillus. Agric Biol Chem 37:1177-1184 (1973)
Baudys M et al. Protein chemical characterization of Mucor pusillus aspartic proteinase. Amino acid sequence homology with the other aspartic proteinases, disulfide bond arrangement and site of carbohydrate attachment. FEBS Lett 235:271-4 (1988) PMID:3042459
